MNXR150756: 3-oxo-pimeloyl-[acp] methyl ester reductase

Reaction: H(+) (MNXM1) + a 3-oxopimeloyl-[acp] methyl ester (MNXM725938) + NADPH (MNXM738702) = NADP(+) (MNXM5) + a (3R)-3-hydroxypimeloyl-[acp] methyl ester (MNXM725916)
Mass and charge balanced.
Compounds:
- H(+) (MNXM1; mnx:PROTON), H, charge 1, SMILES [H+]
- a 3-oxopimeloyl-[acp] methyl ester (MNXM725938; metacycM:3-Ketopimeloyl-ACP-methyl-esters), C22H35N3O12PS*2, charge -1, SMILES [*]N[C@@H](COP(=O)([O-])OCC(C)(C)[C@@H](O)C(=O)NCCC(=O)NCCSC(=O)CC(=O)CCCC(=O)OC)C([*])=O
- NADPH (MNXM738702; chebi:57783), C21H26N7O17P3, charge -4, SMILES NC(=O)C1=CN([C@@H]2O[C@H](COP(=O)([O-])OP(=O)([O-])OC[C@H]3O[C@@H](N4C=NC5=C4N=CN=C5N)[C@H](OP(=O)([O-])[O-])[C@@H]3O)[C@@H](O)[C@H]2O)C=CC1
- NADP(+) (MNXM5; chebi:58349), C21H25N7O17P3, charge -3, SMILES NC(=O)C1=CC=C[N+]([C@@H]2O[C@H](COP(=O)([O-])OP(=O)([O-])OC[C@H]3O[C@@H](N4C=NC5=C4N=CN=C5N)[C@H](OP(=O)([O-])[O-])[C@@H]3O)[C@@H](O)[C@H]2O)=C1
- a (3R)-3-hydroxypimeloyl-[acp] methyl ester (MNXM725916; metacycM:3-hydroxypimeloyl-ACP-methyl-esters), C22H37N3O12PS*2, charge -1, SMILES [*]N[C@@H](COP(=O)([O-])OCC(C)(C)[C@@H](O)C(=O)NCCC(=O)NCCSC(=O)C[C@H](O)CCCC(=O)OC)C([*])=O
EC numbers: 1.1.1.100 (3-oxoacyl-[acyl-carrier-protein] reductase)

The same reaction in each source database:
- MetaCyc RXN-11480: a (3R)-3-hydroxypimeloyl-[acp] methyl ester + NADP+ <= a 3-oxopimeloyl-[acp] methyl ester + NADPH + H+
- ModelSEED rxn21861 (3-oxo-pimeloyl-[acp] methyl ester reductase; RXN-11480.c): NADPH + H+ + 3-Ketopimeloyl-ACP-methyl-esters = NADP + 3-hydroxypimeloyl-ACP-methyl-esters
- ModelSEED rxn38336 (3-oxo-pimeloyl-[acp] methyl ester reductase; RXN-11480.d): NADPH + H+ + 3-Ketopimeloyl-ACP-methyl-esters = NADP + 3-hydroxypimeloyl-ACP-methyl-esters
- ModelSEED rxn38337 (3-oxo-pimeloyl-[acp] methyl ester reductase; RXN-11480.m): NADPH + H+ + 3-Ketopimeloyl-ACP-methyl-esters = NADP + 3-hydroxypimeloyl-ACP-methyl-esters
- ModelSEED rxn38338 (3-oxo-pimeloyl-[acp] methyl ester reductase; RXN-11480.n): NADPH + H+ + 3-Ketopimeloyl-ACP-methyl-esters = NADP + 3-hydroxypimeloyl-ACP-methyl-esters
